Pathway figure: Transcriptome and Metabolome Analyses Reveals the Pathway and Metabolites of Grain Quality Under Phytochrome B in Rice (Oryza sativa L.)
Paper: Transcriptome and Metabolome Analyses Reveals the Pathway and Metabolites of Grain Quality Under Phytochrome B in Rice (Oryza sativa L.). Fei Li, et al. Rice (N Y). 2022;15:52. PMC9613846, F3
Possible Homo sapiens genes, matched automatically to the figure's text: SDHA, LOX, EBF1, EBF2, MDH1, BAK1, BIN2, ELF4, GALM, DLD, ACSF3, ELF1, EIF1, ELF2, MPG, GAPDH, MAX, CYCS

Caption: Schematic model of gene regulatory networks for the grain size and chalkiness formation of osphyb. Pathway: Glycolysis, TCA cycle, starch synthesis, amino acid metabolism, fatty acid synthesis, plant hormones, oxidative phosphorylation, antioxidation, translation regulation. Genes encoding enzyme (s) are indicated in orange boxes, metabolites and other materials in white boxes. The expression patterns of the genes encoding corresponding enzyme (s) are indicated above or below the arrows. Each row (6 boxes) represents a DEG. Six boxes in each row represent 3 biological repeats of one gene in NIP (first three boxes) and osphyb (last three boxes), respectively. The enriched DEGs boxes for 40S, 50S, 60S, Ribosome biogenesis and RNA polymerase are rotated 90° clockwise. Log2 (fold changes) are represented by a colour scale from green (down-regulated) to red (up-regulated)
